Activation of the PPARG Prevents Ferroptosis-Induced Neuronal Loss in Response to Intracerebral Hemorrhage Through Synergistic Actions With the Nrf2
Activation of the PPARγ Prevents Ferroptosis-Induced Neuronal Loss in Response to Intracerebral Hemorrhage Through Synergistic Actions With the Nrf2. Chenyang Duan, et al. Front Pharmacol. 2022;13:869300. PMC9065416, F7

Schematic diagram showing that activation of the PPAR-γ pathway prevents ferroptosis-induced neuronal loss in an intracerebral hemorrhage model through synergistic actions with the Nrf2 pathway. Pioglitazone, a PPARγ agonist, inhibited the iron-induced death of neurons after ICH by activating the PPARγ pathway and promoting the expression of Gpx4, HIF-1α, HO-1, GST and SLC11A7 through the interaction between PPARγ and the Nrf2 pathway. The green arrow represents the Nrf2 pathway, and the red arrow represents the PPARγ pathway.

Text mining of the figure suggests these Homo sapiens genes: GCLC, GPX4, PPARGC1A, GABPA, NFE2L2, HMOX1, SLCO6A1, GSTK1, GSTA1, GSTA2, GSTA3, GSTA4, GSTA5, GSTM1, GSTM2, GSTM3, GSTM4, GSTM5, GSTO1, GSTO2, GSTP1, GSTT1, GSTT2, GSTZ1, GSTT2B
